Organism: Shigella flexneri serotype 5b (strain 8401)

Sub-pathway: glycerone phosphate from L-rhamnose
Step 1 of 3: L-rhamnose isomerase, gene rhaA (SFV_3592), UniProt Q0SZ93, EC 5.3.1.14
  L-rhamnopyranose = L-rhamnulose [RHEA:23160]
  Cofactors: Mn(2+)
  Location: Cytoplasm
  Evidence for the pathway: by sequence model
Step 2 of 3: Rhamnulokinase, gene rhaB (SFV_3591), UniProt Q0SZ94, EC 2.7.1.5
  L-rhamnulose + ATP = L-rhamnulose 1-phosphate + ADP + H(+) [RHEA:20117]
  Cofactors: Mg(2+)
  Function: Involved in the catabolism of L-rhamnose (6-deoxy-L-mannose). Catalyzes the transfer of the gamma-phosphate group from ATP to the 1-hydroxyl group of L-rhamnulose to yield L-rhamnulose 1-phosphate.
  Evidence for the pathway: by sequence model

Pathway: L-rhamnose degradation (carbohydrate degradation) in Shigella flexneri serotype 5b (strain 8401).
